Regulon: LexA regulon
Organism: Xanthomonas axonopodis pv. citri str. 306
Source: RegPrecise 3
Regulator type: Transcription factor
Regulation mode: repressor
Size: 3 genes in 1 operons
Method: comparative genomics reconstruction; positions are relative to the first gene's start codon
Biological process: SOS response
Effector: DNA damage
Regulator family: LexA
Regulator locus tag: XAC1739
Regulog: LexA - Xanthomonadales

Regulated operons:
- lexA-recA-recX. Site: TTAGTAGTAATACTACTAA at -21 (score 7). Genes: lexA (XAC1739): SOS-response repressor and protease LexA (EC 3.4.21.88); recA (XAC1740): Recombinase A; recX (XAC1741): Regulatory protein RecX.
